A biosynthetic gene cluster
Organism: Aspergillus niger ATCC 1015 (NCBI taxon 380704)
Biosynthetic class: PKS
Locus: JBTSWI010000007.1, positions 121130-152735. Evidence linking the locus to the compound: Gene expression correlated with compound production [doi:10.1002/cbic.201300430]
Annotation: completeness unknown, quality questionable.

Genes, in cluster order
- ASPNIDRAFT_179585 (EHA19289.1; 2347 aa, - strand): hypothetical protein. predicted role: biosynthetic; domain order PKS_KS(Iterative-KS) - PKS_AT - PKS_DH - PKS_ER - PKS_KR - PKS_PP
- ASPNIDRAFT_123599 (EHA19290.1; 392 aa, - strand): hypothetical protein. predicted role: transport
- ASPNIDRAFT_38711 (EHA19291.1; 280 aa, + strand): hypothetical protein. predicted role: biosynthetic, additional; domains p450
- ASPNIDRAFT_178484 (EHA19292.1; 171 aa, + strand): hypothetical protein. predicted role: biosynthetic, additional
- ASPNIDRAFT_38712 (EHA19293.1; 385 aa, - strand): hypothetical protein. predicted role: other
- ASPNIDRAFT_38713 (EHA19294.1; 414 aa, - strand): aspartic protease. EC 3.4.23.1
- ASPNIDRAFT_38714 (EHA19295.1; 281 aa, - strand): hypothetical protein
- ASPNIDRAFT_38715 (EHA19296.1; 484 aa, - strand): FAD/FMN-containing dehydrogenase. predicted role: biosynthetic, additional

References: PMID 21543515, doi:10.1002/cbic.201300430

This cluster makes pyranonigrin E (MIBiG BGC0001124).

Compounds
- pyranonigrin E: C18H21NO4, 315.1471 Da; SMILES CCCCC\C=C\C=C\C1=C(O)C(=O)C2=C(O1)C(=C)N(C)C2=O; database ids npatlas:NPA013692, chemspider:58827644